Organism: Homo sapiens
Source: CollecTRI
Content: signed transcription factor to target gene interactions collected from curated and text-mined resources

Repressed targets (3):
- FOXP1 (forkhead box P1): GEREDB; PMID 18561326
- FOXP2 (forkhead box P2): GEREDB; PMID 18561326
- TSPOAP1 (TSPO associated protein 1): ExTRI (sign from the factor's usual mode); PMID 22912696

Transcription factor: FOXP4 (forkhead box P4)
